Organism: Shigella boydii serotype 4 (strain Sb227)

Sub-pathway: XMP from xanthine
Step 1 of 1: Xanthine-guanine phosphoribosyltransferase, gene gpt (SBO_0244), UniProt Q325P8, EC 2.4.2.-, 2.4.2.22
  guanine + 5-phospho-alpha-D-ribose 1-diphosphate => GMP + diphosphate [RHEA:25424]
  xanthine + 5-phospho-alpha-D-ribose 1-diphosphate => XMP + diphosphate [RHEA:10800]
  hypoxanthine + 5-phospho-alpha-D-ribose 1-diphosphate => IMP + diphosphate [RHEA:17973]
  Cofactors: Mg(2+)
  Location: Cell inner membrane; Peripheral membrane protein
  Evidence for the pathway: by sequence model

Pathway: XMP biosynthesis via salvage pathway (purine metabolism) in Shigella boydii serotype 4 (strain Sb227).
